Reactions with no subsystem in Azotobacter vinelandii (part 9 of 9)
Subsystem of Tec-Campos2020 - Azotobacter vinelandii DJ metabolism (BioModels MODEL2204190001), a genome-scale metabolic model of Azotobacter vinelandii. It holds 1336 reactions and 902 genes.

- H2O + 1-hexadec-9-enoyl-sn-glycerol 3-phosphate => H+ + Glycerol 3-phosphate + Hexadecenoate (n-C16:1) in the periplasm. Lysophospholipase L1 (2-acylglycerophosphotidate, n-C16:1) (periplasm), encoded by Avin_23070.
- H2O + 1-hexadecanoyl-sn-glycerol 3-phosphate => Hexadecanoate (n-C16:0) + H+ + Glycerol 3-phosphate in the periplasm. Lysophospholipase L1 (2-acylglycerophosphotidate, n-C16:0) (periplasm) (EC 3.1.1.5), encoded by Avin_23070.
- NAD+ + L-Galactonate => H+ + D-Tagaturonate + NADH in the cytosol. L-galactonate oxidoreductase (EC 1.1.1.), encoded by Avin_21960 or Avin_41520.
- 2 GTP => Cyclic diguanosine monophosphate + 2 Diphosphate in the cytosol. Diguanylate cyclase, encoded by Avin_08240.
- Cyclic diguanosine monophosphate + H2O => H+ + 5-Phosphoguanylyl(3->5)guanosine in the cytosol. 3,5-cyclic-nucleotide phosphodiesterase, encoded by Avin_00530 or Avin_11600 or Avin_25190 or Avin_26340 or Avin_28640 or Avin_37830 or Avin_49060 or Avin_49140 or Avin_44470 or Avin_49140 or Avin_25160 or Avin_50640.
- 5-Phosphoguanylyl(3->5)guanosine + H2O => H+ + 2 GMP in the cytosol. Linear diguanylate phosphodiesterase, encoded by Avin_00530 or Avin_11280 or Avin_26180 or Avin_28560 or Avin_48090 or Avin_44210.
- 4 H+ + SufBCD with bound [4Fe-4S] cluster => SufBCD scaffold complex + [4Fe-4S] iron-sulfur cluster in the cytosol. SUF [4Fe-4S] Transfer, encoded by Avin_34840 and Avin_44000 and Avin_40380 and Avin_09350.
- Ammonium + ATP + 7-deaza-7-carboxyguanine => H+ + 7-cyano-7-carbaguanine + ADP + Phosphate + H2O in the cytosol. 7-cyano-7-carbaguanine synthase (EC 6.3.4.20), encoded by Avin_36600.
- 3 H+ + 7-cyano-7-carbaguanine + 2 NADPH => 7-aminomethyl-7-deazaguanine + 2 NADP+ in the cytosol. 7-cyano-7-deazaguanine reductase (EC 1.7.1.13), encoded by Avin_15540.
- H+ + Malonate semialdehyde + NADPH => NADP+ + 3-Hydroxypropanoate in the cytosol. Malonic semialdehyde reductase (EC 1.1.1.-, 1.1.1.298), encoded by Avin_16870 or Avin_30890 or Avin_44630 or Avin_38040 or Avin_38050 or Avin_38150 or Avin_32500 or Avin_32530 or Avin_32550.
- 3-oxo-5,6-dehydrosuberyl-CoA + CoA => Acetyl-CoA + 2,3-dehydroadipyl-CoA in the cytosol. 3-oxo-5,6-dehydrosuberyl-CoA thiolase (EC 2.3.1.223), encoded by Avin_23640 or Avin_38200.
- H2O + 2,3-dehydroadipyl-CoA <=> (3S)-3-Hydroxyadipyl-CoA in the cytosol. 2,3-dehydroadipyl-CoA hydratase (EC 4.2.1.17), encoded by Avin_10710.
- (3S)-3-Hydroxyadipyl-CoA => 3-Oxoadipyl-CoA + Hydrogen in the cytosol. 3-hydroxyadipyl-CoA dehydrogenase, encoded by Avin_25220 or Avin_33790.
- 2 H+ + Adenylated molybdopterin + Molybdate => H2O + Copper + Molybdenum cofactor + AMP in the cytosol. Molybdenum cofactor synthase, encoded by Avin_14130.
- Adenylated molybdopterin + Molybdenum cofactor => Bis-molybdenum cofactor + Copper + AMP in the cytosol. Bis-molybdenum cofactor synthase, encoded by Avin_14130.
- H2O + GTP => Cyclic pyranopterin monophosphate + Diphosphate in the cytosol. Cyclic pyranopterin monophosphate synthase (EC 4.1.99.18), encoded by Avin_11260 and Avin_03850.
- NAD+ + Phenylacetaldehyde + H2O <=> 2 H+ + Phenylacetic acid + NADH in the cytosol. Aldehyde dehydrogenase (phenylacetaldehyde, NAD) (EC 1.2.1.39, 1.2.1.5), encoded by Avin_08000 or Avin_08700 or Avin_09230 or Avin_10710 or Avin_13860 or Avin_18040 or Avin_31740 or Avin_47960 or Avin_48890 or Avin_50050.
- 2 H+ + Adenylated molybdopterin + Tungstate => Tungsten binding cofactor + H2O + Copper + AMP in the cytosol. Tungsten pterin cofactor synthase, encoded by Avin_14130.
- Tungsten binding cofactor + Adenylated molybdopterin => Tungsten bispterin cofactor + Copper + AMP in the cytosol. Tungsten bispterin cofactor synthase, encoded by Avin_14130.
- H+ + 2 ATP => Diphosphate + P1,P4-Bis(5'-adenosyl) tetraphosphate in the cytosol. Ap4A synthetase (EC 2.7.7), encoded by Avin_39390.
- H2O + P1,P4-Bis(5'-adenosyl) tetraphosphate => 2 H+ + 2 ADP in the cytosol. Ap4A hydrolase (EC 3.6.1.41), encoded by Avin_46850.
- H+ + Aminoacetone + NADH <=> NAD+ + 1-Aminopropan-2-ol in the cytosol. Aminopropanol dehydrogenase reversible (EC 1.1.1.75, 2.3.1.37), encoded by Avin_39990.
- Glycerol 2-phosphate + H2O => Phosphate + Glycerol in the cytosol. Glycerol-2-phosphate phosphatase (EC 3.1.3.19), encoded by Avin_40440.
- O2 + (S)-2-Hydroxyglutarate => 2-Oxoglutarate + Hydrogen peroxide in the cytosol. S-2-hydroxyglutarate oxidase, encoded by Avin_26830.
- H2O + NADPH => (R)-NADPHX in the cytosol. NADPH hydratase, encoded by Avin_25890.
- (R)-NADPHX <=> (S)-NADPHX in the cytosol. NADPHX epimerase, encoded by Avin_07490.
- ADP + (S)-NADPHX => H+ + Phosphate + NADPH + AMP in the cytosol. NADPHX dehydratase, encoded by Avin_07490.
- H2O + NADPH => (S)-NADPHX in the cytosol. NADPH hydratase, encoded by Avin_25890.
- H2O + NADH => Adenosine 5'-(3-{5-[(2S)-5-carbamoyl-2-hydroxy-3,4-dihydropyridin-1-yl]-5-deoxy-?-D-ribofuranosyl} dihydrogen diphosphate) in the cytosol. NADH hydratase, encoded by Avin_25890.
- ADP + Adenosine 5'-(3-{5-[(2S)-5-carbamoyl-2-hydroxy-3,4-dihydropyridin-1-yl]-5-deoxy-?-D-ribofuranosyl} dihydrogen diphosphate) => H+ + Phosphate + NADH + AMP in the cytosol. NADHX dehydratase, encoded by Avin_07490.
- Adenosine 5'-(3-{5-[(2S)-5-carbamoyl-2-hydroxy-3,4-dihydropyridin-1-yl]-5-deoxy-?-D-ribofuranosyl} dihydrogen diphosphate) <=> (R)-NADHX in the cytosol. NADHX epimerase, encoded by Avin_07490.
- H2O + NADH => (R)-NADHX in the cytosol. NADH hydratase, encoded by Avin_25890.
- D-Xylonate <=> H2O + 2-dehydro-3-deoxy-D-arabinonate in the cytosol. D-xylonate dehydratase, encoded by Avin_03310 or Avin_15540 or Avin_27240 or Avin_49060.
- 2 Citrate + Fe3+ => Fe(III)dicitrate in the extracellular space. Dicitrate Fe(III) binding (spontaneous), no gene assigned.
- H2O + Fe-enterobactin => 2-3-dihydroxybenzoylserine trimer-Fe-III in the cytosol. Enterochelin Esterase (Fe containing), no gene assigned.
- NADPH + 2 2-3-dihydroxybenzoylserine trimer-Fe-III => 3 H+ + 2 Fe2+ + 2 2-3-dihydroxybenzoylserine trimer + NADP+ in the cytosol. Fe(III)-(2,3-dihydroxybenzoylserine)3 reductase via NADPH, encoded by Avin_47190.
- NADPH + 2 Fe-enterobactin => H+ + 2 Fe2+ + NADP+ + 2 Enterochelin in the cytosol. Fe-enterobactin reduction via nadph, encoded by Avin_47190.
- H+ + Methylglyoxal + NADH => NAD+ + Acetol cytosol in the cytosol. Aldose reductase (methylglyoxal) (nadh), encoded by Avin_25580 or Avin_32110 or Avin_32220 or Avin_32390 or Avin_37080 or Avin_37780 or Avin_38040 or Avin_44540 or Avin_24990.
- NAD+ + Cholate c => H+ + 3?,12?-dihydroxy-7-oxo-5?-cholan-24-oate + NADH in the cytosol. 7-?-hydroxysteroid dehydrogenase, encoded by Avin_11050 or Avin_46660.
- 3 H+ + NADPH + 6,7-Dihydropteridine => 5,6,7,8-tetrahydropteridine + NADP+ in the cytosol. Dihydropteridine reductase (EC 1.5.1.34), encoded by Avin_24750.
- 3 H+ + 6,7-Dihydropteridine + NADH => NAD+ + 5,6,7,8-tetrahydropteridine in the cytosol. Dihydropteridine reductase (NADH) (EC 1.5.1.34), encoded by Avin_24750.
- H+ + Sulpholactaldehyde + NADH => NAD+ + 2,3-Dihydroxypropane-1-sulfonate in the cytosol. 3-sulfolactaldehyde reductase, encoded by Avin_10680 or Avin_43390.
- GMP-N-?-(N-?-acetyl lysine methyl ester) 5'-phosphoramidate + H2O => N-?-acetyl lysine methyl ester + GMP in the cytosol. Purine Nucleoside Phorphoramidase, encoded by Avin_46060.
- H2O + FMN => Riboflavin + Phosphate in the periplasm. Acid phosphatase (FMN), encoded by Avin_33690.
- NAD+ + 3-Hydroxypropanal + H2O => 2 H+ + NADH + 3-Hydroxypropanoate in the cytosol. 3-Hydroxypropanal Dehydrogenase, encoded by Avin_18440 or Avin_48030.
- 2 Fe(III)dicitrate + NADPH => H+ + 2 Fe2+ + NADP+ + 4 Citrate in the cytosol. Ferric-dicitrate reductase via nadph, encoded by Avin_47190.
- L-rhamnonate <=> 2-dehydro-3-deoxy-L-rhamnonate + H2O in the cytosol. L-rhamnonate dehydratase, encoded by Avin_09220.
- NAD+ + Quinate => 2 H+ + 3-Dehydroquinate + NADH in the cytosol. Quinate dehydrogenase (EC 1.1.1.24, 1.1.1.282), encoded by (Avin_20210 or Avin_00230 or Avin_03620) and Avin_38080 and Avin_46700.
- H+ + 3-Hydroxypropanal + NADH => NAD+ + 1,3-Propanediol in the cytosol. 1,3-propanediol dehydrogenase (EC 1.1.1.202), encoded by Avin_07980.
- H+ + NADH + 2-Dehydro-D-gluconate => NAD+ + D-Gluconate in the cytosol. 2-dehydro-D-gluconate reductase (NADH), encoded by Avin_05260 or Avin_26910 or Avin_30550.
- H+ + NADPH + 2-Dehydro-D-gluconate => D-Gluconate + NADP+ in the cytosol. 2-dehydro-D-gluconate reductase (NADPH) (EC 1.1.1.215), encoded by Avin_05260 or Avin_26910 or Avin_30550.
- H2O + Allantoin => H+ + Allantoate in the cytosol. Allantoinase (EC 3.5.2.5), encoded by Avin_21130.
- NAD+ + H2O + 2-Hydroxy-5-carboxymethylmuconate-Semialdehyde => 2 H+ + NADH + 5-Carboxymethyl-2-hydroxymuconate in the cytosol. 4 carboxy 2 hydroxymuconate 6 semialdehyde dehydrogenase (EC 1.1.1.312, 1.2.1.60), encoded by Avin_08730 or Avin_30620 or Avin_48030.
- H+ + ATP + Cob(I)yrinate a,c diamide => Inorganic triphosphate + Adenosyl cobyrinate diamide in the cytosol. Cob(I)yrinic acid a,c-diamide adenosyltransferase (EC 2.5.1.17), encoded by Avin_33130 or Avin_13380.
- 2 H2O + CoA + 1,2-Dihydroxy-1,2-dihydrophenylacetyl-CoA => H+ + Acetyl-CoA + (3S)-3-Hydroxyadipyl-CoA + Hydrogen in the cytosol. 1,2-Dihydroxy-1,2-dihydrophenylacetyl-CoA Hydratase/Isomerase/Ketothiolase complex, encoded by Avin_14450 or Avin_16380 or Avin_17360 or Avin_23640 or Avin_38200.
- ATP + L-Isoleucine + TRNA(Ile) => Diphosphate + AMP + L-Isoleucyl-tRNA(Ile) in the cytosol. Isoleucyl-tRNA synthetase (EC 6.1.1.5), encoded by Avin_11780.
- NAD+ + Malonate semialdehyde + CoA => Acetyl-CoA + NADH + CO2 in the cytosol. Methylmalonate-semialdehyde dehydrogenase (malonic semialdehyde) (EC 1.2.1, 1.2.1.18, 1.2.1.27), encoded by Avin_10720 or Avin_13890 or Avin_50080.
- H2O + 2-Oxohept-3-ene-1,7-dioate => 2,4-Dihydroxyhept-2-enedioate in the cytosol. 2-oxo-hept-3-ene-1,7-dioate hydratase (EC 4.2.1.-), encoded by Avin_30610.
- 2,4-Dihydroxyhept-2-enedioate => Pyruvate + Succinic semialdehyde in the cytosol. 2,4-dihydroxyhept-2-ene-1,7-dioic acid aldolase (EC 4.1.2, 4.1.2.52), encoded by Avin_09230 or Avin_46590.
- H2O + 5-Oxo-4,5-dihydrofuran-2-acetate => H+ + 3-Oxoadipate in the cytosol. 3-oxoadipate enol-lactone hydrolase (EC 3.1.1.24), encoded by Avin_38180.
- NAD+ + 2 H2O + Piperideine => H+ + NADH + 5-Aminopentanoate in the cytosol. Piperideine dehydrogenase (EC 1.5.1), encoded by Avin_43420.
- 2 H+ + Urea + H2O => 2 Ammonium + CO2 in the cytosol. Urease (EC 3.5.1.5), encoded by Avin_09890 and Avin_09880 and Avin_09900.
- ATP + L-Valine + TRNA(Val) => Diphosphate + AMP + L-Valyl-tRNA(Val) in the cytosol. Valyl-tRNA synthetase (EC 6.1.1.9), encoded by Avin_11620.
- NAD+ + 3-Hydroxypimelyl-CoA <=> H+ + NADH + 3-Oxopimeloyl-CoA in the cytosol. 3-hydroxypimeloyl-CoA dehydrogenase (EC 1.1.1.259, 1.1.1.35), encoded by Avin_25220.
- NAD+ + D-erythro-3-Methylmalate => H+ + NADH + 2-methyl-3-oxosuccinate in the cytosol. 3-methylmalate dehydrogenase (EC 1.1.1), encoded by Avin_34260.
- H+ + Propanal + NADH <=> NAD+ + 1-Propanol in the cytosol. Alcohol dehydrogenase Propanal (EC 1.1.1.1, 1.1.1.2, 1.1.1.202), encoded by Avin_07980 or Avin_07980.
- NAD+ + H2O + Benzaldehyde <=> 2 H+ + NADH + Benzoate in the cytosol. Benzaldehyde dehydrogenase (EC 1.2.1.28, 1.2.1.29), encoded by Avin_14240.
- H+ + O2 + NADH + Benzoate => NAD+ + Cis-1,2-Dihydroxycyclohexa-3,5-diene-1-carboxylate in the cytosol. Benzoate 1,2-dioxygenase (EC 1.14.12.10), encoded by Avin_08610 and Avin_08590 and Avin_08600.
- NAD+ + Cis-1,2-Dihydroxycyclohexa-3,5-diene-1-carboxylate => NADH + CO2 + Catechol in the cytosol. 1,2-dihydrodihydroxybenzoate dehydrogenase (EC 1.3.1.25), encoded by Avin_08620.
- O2 + Catechol => 2-Hydroxymuconate semialdehyde in the cytosol. Catechol 2 3 dioxygenase (EC 1.13.11.2), encoded by Avin_08720 or Avin_08800 or Avin_30770.
- NAD+ + H2O + 2-Hydroxymuconate semialdehyde => 3 H+ + NADH + 2-Hydroxymuconate in the cytosol. 2 Hydroxymuconate semialdehyde (EC 1.2.1.85), encoded by Avin_08730 or Avin_30620.
- 2-Hydroxymuconate <=> 4-oxalocrotonate in the cytosol. 4 oxalocrotonate tautomerase (EC 5.3.2.6), encoded by Avin_08790 or Avin_45080.
- H+ + 4-oxalocrotonate => 2-Oxopent-4-enoate + CO2 in the cytosol. 4 oxalocrotonate decarboxylase, encoded by Avin_08680 or Avin_30600.
- Ferricytochrome c + Ferrocytochrome c C42H53FeN8O6S2 <=> Ferrocytochrome C + Ferricytochrome b in the cytosol. Cytochrome b Cytochrome c electron transfer, encoded by Avin_10230.
- H+ + NADPH + Folate => NADP+ + 7,8-Dihydrofolate in the cytosol. Folate reductase (EC 1.5.1.3), encoded by Avin_48110.
- NAD+ + Dihydrolipolprotein => H+ + NADH + Lipoylprotein in the cytosol. Glycine-cleavage complex (EC 1.8.1.4), encoded by Avin_29750.
- GTP + 4-Amino-5-hydroxymethyl-2-methylpyrimidine => H+ + 4-Amino-2-methyl-5-phosphomethylpyrimidine + GDP in the cytosol. Hydroxymethylpyrimidine kinase (GTP), encoded by Avin_09270.
- NAD+ + Dihydrolipoyl carrier protein LarG => H+ + NADH + Lipoyl carrier protein LarG in the cytosol. Dihydrolipoamide dehydrogenase, encoded by Avin_29750.
- H+ + H2O + 5-Methylcytosine => Ammonium + Thymine in the cytosol. 5-Methylcytosine aminohydrolase (EC 3.5.4.1), encoded by Avin_39680.
- H2O + Maltosyltrehalose => Maltose + Trehalose in the cytosol. Maltooligosyltrehalose trehalohydrolase (maltosyltrehalose), encoded by Avin_24900.
- H2O + Maltotriosyltrehalose => Trehalose + Maltotriose in the cytosol. Maltooligosyltrehalose trehalohydrolase (maltotriosyltrehalose), encoded by Avin_24900.
- H2O + Maltotriose => Maltose + D-Glucose in the cytosol. Maltodextrin glucosidase (maltotriose) (EC 3.2.1.20), encoded by Avin_51470 or Avin_51780 or Avin_02470.
- H2O + Maltotetraosyltrehalose => Trehalose + Maltotetraose in the cytosol. Maltooligosyltrehalose trehalohydrolase (maltotetraosyltrehalose), encoded by Avin_24900.
- H2O + Maltopentaosyltrehalose => Trehalose + Maltopentaose in the cytosol. Maltooligosyltrehalose trehalohydrolase (maltopentaosyltrehalose), encoded by Avin_24900.
- H+ + NADH => NAD+ + Hydrogen in the cytosol. NAD-linked hydrogenase (EC 1.12.1.2, 1.12.1.5), encoded by (Avin_28470 and Avin_28480 and Avin_28490 and Avin_04390 and Avin_04400) or (Avin_50480 and Avin_50490 and Avin_50510 and Avin_50550). Closed in the default model.
- ATP + H2O + Phenol <=> 2 H+ + Phosphate + AMP + Phenylphosphate in the cytosol. Phenylphosphate synthase (EC 2.7.9.-), encoded by Avin_23280.
- NADPH + Selenocysteine => NADP+ + L-Alanine + Selenide in the cytosol. Selenocysteine lyase (nadph), encoded by Avin_16690 or Avin_21000.
- L-Tyrosine + ATP + TRNA(Tyr) => Diphosphate + AMP + L-Tyrosyl-tRNA(Tyr) in the cytosol. Tyrosyl-tRNA synthetase (EC 6.1.1.1), encoded by Avin_45990.
- NAD+ + R R 2 3 Butanediol <=> H+ + NADH + R Acetoin in the cytosol. R R  butanediol dehydrogenase (EC 1.1.1.4), encoded by Avin_41760.
- 3 H2O + GTP => 2 H+ + Diphosphate + Formate + 2 5 Diamino 6 hydroxy 4 5 phosphoribosylamino pyrimidine in the cytosol. GTP cyclohydrolase II, encoded by Avin_06800 or Avin_43690.
- H+ + H2O + 2 5 Diamino 6 hydroxy 4 5 phosphoribosylamino pyrimidine => 5-Amino-6-(5'-phosphoribosylamino)uracil + Ammonium in the cytosol. Diaminohydroxyphosphoribosylaminopyrimidine deaminase, encoded by Avin_06710.
- H2O + Undecaprenyl diphosphate => H+ + Phosphate + Undecaprenyl phosphate in the extracellular space. Undecaprenyl-diphosphatase (periplasm), encoded by Avin_28720.
- H+ + NADP+ + 2 Reduced ferredoxin <=> NADPH + 2 Oxidized ferredoxin in the cytosol. Ferredoxin---NADP+ reductase (EC 1.18.1.2), encoded by Avin_38280.
- NAD+ + CoA + (S)-Methylmalonate semialdehyde => Propanoyl-CoA + NADH + CO2 in the cytosol. (S)-Methylmalonate semialdehyde:NAD+ oxidoreductase (CoA-propanoylating) (EC 1.2.1.27), encoded by Avin_10710.
- NAD+ + H2O + N4 Acetylaminobutanal => 2 H+ + NADH + 4 Acetamidobutanoate in the cytosol. N4 AcetylaminobutanalNAD oxidoreductase (EC 1.2.1.3), encoded by Avin_47960.
- NAD+ + H2O + Imidazole-4-acetaldehyde => 2 H+ + NADH + Imidazole-4-acetate in the cytosol. Imidazole acetaldeyde dehydrogenase (EC 1.2.1.3), encoded by Avin_47960.
- NAD+ + 2 H2O + D Glucurone => 3 H+ + D-Glucarate + NADH in the cytosol. Aldehyde dehydrogenase  D Glucuronolactone  NADH (EC 1.2.1.3), encoded by Avin_47960.
- NAD+ + H2O + Indole 3 acetaldehyde => 2 H+ + NADH + Indole 3 acetate in the cytosol. Aldehyde dehydrogenase (indole-3-acetaldehyde, NAD) (EC 1.2.1.3), encoded by Avin_48030 or Avin_08000 or Avin_18440.
- NAD+ + H2O + Hexadecanal => 2 H+ + Hexadecanoate (n-C16:0) + NADH in the cytosol. Aldehyde dehydrogenase  hexadecanal  NAD (EC 1.2.1.3, 1.2.1.48, 1.2.1.5), encoded by Avin_47960.
- NAD+ + H2O + Imidazole 4 acetaldehyde => 2 H+ + NADH + Imidazole 4 acetate in the cytosol. Aldehyde dehydrogenase  NAD (EC 1.2.1.3), encoded by Avin_47960.
- CoA + 2-Methyl-3-acetoacetyl-CoA => Acetyl-CoA + Propanoyl-CoA in the cytosol. 2-Methylacetyl-CoA thiolase (EC 2.3.1.16, 2.3.1.9), encoded by Avin_51520.
- ATP + H2O + Selenomethionine => Phosphate + Diphosphate + Se-Adenosylselenomethionine in the cytosol. Selenomethionine adenosyltransferase (EC 2.5.1.6), encoded by Avin_05530.
- NAD+ + GTP => H+ + GDP + NADP+ in the cytosol. NAD kinase  GTP (EC 2.7.1.23), encoded by Avin_33820.
- ATP + DIDP; 2'-deoxyinosine-5'-diphosphate(3-) <=> ADP + DITP(4-) in the cytosol. Nucleoside-diphosphate kinase (ATP dIDP) (EC 2.7.4.6), encoded by Avin_40210.
- DITP(4-) + H2O => H+ + DIMP C10H12N4O7P + Diphosphate in the cytosol. Nucleoside triphosphate pyrophosphorylase (ditp) (EC 3.6.1.-, 3.6.1.66), encoded by Avin_03010.
- DIMP C10H12N4O7P + H2O => Phosphate + Deoxyinosine in the cytosol. 5'-nucleotidase (dIMP), encoded by Avin_38710.
- 2-dodecanoyl-sn-glycerol 3-phosphate + H2O => 2 H+ + Glycerol 3-phosphate + Dodecanoate (n-C12:0) in the cytosol. Lysophospholipase L2 (2-acylglycerophosphotidate, n-C12:0) (EC 3.1.1.5), encoded by Avin_48280.
- 2-tetradecanoyl-sn-glycerol 3-phosphate + H2O => 2 H+ + Glycerol 3-phosphate + Tetradecanoate (n-C14:0) in the cytosol. Lysophospholipase L2 (2-acylglycerophosphotidate, n-C14:0) (EC 3.1.1.5), encoded by Avin_48280.
- 2-octadecanoyl-sn-glycerol 3-phosphate + H2O => 2 H+ + Glycerol 3-phosphate + Octadecanoate (n-C18:0) in the cytosol. Lysophospholipase L2 (2-acylglycerophosphotidate, n-C18:0) (EC 3.1.1.5), encoded by Avin_48280.
- H2O + 2-Acyl-sn-glycero-3-phosphoethanolamine (n-C18:0) => H+ + Octadecanoate (n-C18:0) + Sn-Glycero-3-phosphoethanolamine in the cytosol. Lysophospholipase L2 (2-acylglycerophosphoethanolamine, n-C18:0) (EC 3.1.1.5), encoded by Avin_48280.
- Sn-Glycero-3-phosphoethanolamine + H2O => H+ + Glycerol 3-phosphate + Ethanolamine in the cytosol. Glycerophosphodiester phosphodiesterase (Glycerophosphoethanolamine) (EC 3.1.4.2, 3.1.4.46), encoded by Avin_14670.
- Ethanolamine => Ammonium + Acetaldehyde in the cytosol. Ethanolamine ammonia-lyase (EC 4.3.1.7), encoded by Avin_09920 and Avin_09930.
- 2-hexadecanoyl-sn-glycerol 3-phosphate + H2O => 2 H+ + Glycerol 3-phosphate + Hexadecanoate (n-C16:0) in the cytosol. Lysophospholipase L2 (2-acylglycerophosphotidate, n-C16:0) (EC 3.1.1.5), encoded by Avin_48280.
- 2-Acyl-sn-glycero-3-phosphoethanolamine (n-C16:0) + H2O => H+ + Sn-Glycero-3-phosphoethanolamine + Hexadecanoate (n-C16:0) in the cytosol. Lysophospholipase L2 (2-acylglycerophosphoethanolamine, n-C16:0) (EC 3.1.1.5), encoded by Avin_48280.
- 2-tetradec-7-enoyl-sn-glycerol 3-phosphate + H2O => 2 H+ + Glycerol 3-phosphate + Tetradecenoate (n-C14:1) in the cytosol. Lysophospholipase L2 (2-acylglycerophosphotidate, n-C14:1) (EC 3.1.1.5), encoded by Avin_48280.
- H2O + Phosphatidylglycerol phosphate Hp specific => Phosphate + Phosphatidylglycerol Hp specific in the cytosol. PGPP HP (EC 3.1.3.27), encoded by Avin_06780.
- Glycerophosphoserine + H2O => H+ + Glycerol 3-phosphate + L-Serine in the cytosol. Glycerophosphodiester phosphodiesterase (Glycerophosphoserine) (EC 3.1.4.46), encoded by Avin_14670.
- Sn-Glycero-3-phosphocholine + H2O => H+ + Glycerol 3-phosphate + Choline in the cytosol. Glycerophosphodiester phosphodiesterase (Glycerophosphocholine) (EC 3.1.4.2, 3.1.4.46), encoded by Avin_14670.
- Glycerophosphoglycerol + H2O => H+ + Glycerol 3-phosphate + Glycerol in the cytosol. Glycerophosphodiester phosphodiesterase (Glycerophosphoglycerol) (EC 3.1.4.46), encoded by Avin_14670.
- H2O + CMP => Alpha-D-Ribose 5-phosphate + Cytosine in the cytosol. CMP nucleosidase (EC 3.2.2.10), encoded by Avin_26830.
- H+ + H2O + Cytosine => Ammonium + Uracil in the cytosol. Cytosine deaminase (EC 3.5.4.1), encoded by Avin_30170.
- 4 H+ + Uroporphyrinogen I => 4 CO2 + Coproporphyrinogen I in the cytosol. Uroporphyrinogen decarboxylase (uroporphyrinogen I) (EC 4.1.1.37), encoded by Avin_45100.
- H+ + Phosphatidylserine Hp specific => CO2 + Phosphatidylethanolamine Hp specific in the cytosol. PSD HP (EC 4.1.1.65), encoded by Avin_07440.
- H2O + 2-Methylprop-2-enoyl-CoA => (S)-3-Hydroxyisobutyryl-CoA in the cytosol. 3-hydroxyacyl-CoA dehydratase (3-hydroxyisobutyryl-CoA) (mitochondria) (EC 4.2.1.17), encoded by Avin_10700.
- L-Arogenate => L-Phenylalanine + H2O + CO2 in the cytosol. L-Arogenate hydro-lyase (EC 4.2.1.51, 4.2.1.91), encoded by Avin_15830.
- ATP + L-Phenylalanine + TRNA(Phe) => Diphosphate + AMP + L-Phenylalanyl-tRNA(Phe) in the cytosol. Phenylalanyl-tRNA synthetase (EC 6.1.1.20), encoded by Avin_20470 and Avin_20460.
- NAD+ + 3-Hydroxy-2-methylpropanoate => H+ + NADH + 2-Methyl-3-oxopropanoate in the cytosol. 3 hydroxyisobutyrate dehydrogenase, encoded by Avin_10700.
- NAD+ + CoA + 2-Methyl-3-oxopropanoate => Propanoyl-CoA + NADH + CO2 in the cytosol. Methylmalonate semialdehyde dehydrogenase (EC 1.2.1.27), encoded by Avin_10720.
- NAD+ + H2O + 3,4-Dihydroxyphenylacetaldehyde => 2 H+ + NADH + 3-4-Dihydroxyphenylacetate in the cytosol. Aldehyde dehydrogenase  3 4 dihydroxyphenylacetaldehyde  NAD (EC 1.2.1.29, 1.2.1.3, 1.2.1.5), encoded by Avin_48010.
- NAD+ + H2O + 5-Hydroxyindoleacetaldehyde <=> 2 H+ + NADH + 5-Hydroxyindoleacetate in the cytosol. 5-Hydroxyindoleacetaldehyde:NAD+ oxidoreductase (EC 1.2.1.3), encoded by Avin_48010.
- O2 + Pyridoxamine + H2O => Ammonium + Pyridoxal + Hydrogen peroxide in the cytosol. Pyridoxamine:oxygen oxidoreductase (deaminating) (EC 1.4.3, 1.4.3.5), encoded by Avin_19280.
- H+ + NADH + Folate => NAD+ + 7,8-Dihydrofolate in the cytosol. Dihydrofolate:NAD+ oxidoreductase (EC 1.5.1.3), encoded by Avin_48090.
- 2 H+ + 2 NADH + Folate => 2 NAD+ + 5,6,7,8-Tetrahydrofolate in the cytosol. 5,6,7,8-Tetrahydrofolate:NAD+ oxidoreductase (EC 1.5.1.3), encoded by Avin_48090.
- 2 H+ + 2 NADPH + Folate => 5,6,7,8-Tetrahydrofolate + 2 NADP+ in the cytosol. 5,6,7,8-Tetrahydrofolate:NADP+ oxidoreductase (EC 1.5.1.3), encoded by Avin_48090.
- H2O + Trans-2-Methylbut-2-enoyl-CoA => (S)-3-Hydroxy-2-methylbutyryl-CoA in the cytosol. 2 Methylprop 2 enoyl CoA  2 Methylbut 2 enoyl CoA (EC 4.2.1.17), encoded by Avin_10710.
- H2O + Sucrose 6-phosphate => D-Glucose 6-phosphate + D-Fructose in the cytosol. Beta-fructofuranosidase (EC 3.2.1.26), no gene assigned.
- ATP + D-Fructose => H+ + ADP + D-Fructose 6-phosphate in the cytosol. Hexokinase (D-fructose:ATP) (EC 2.7.1.1, 2.7.1.4), encoded by Avin_16610 or Avin_17670.
- H2O + Phosphotyrosine => L-Tyrosine + Phosphate in the periplasm. Phospho-L-tyrosine phosphatase (periplasmic), encoded by Avin_14670 or Avin_29800.
- H+ + Ammonia <=> Ammonium in the cytosol. Ammomnium proton dissociation, encoded by Avin_51800.
- NAD+ + Xylitol <=> H+ + D-Xylulose + NADH in the cytosol. Xylulose reductase, encoded by Avin_16420.
- D-Xylulose + ATP => H+ + D-Xylulose 5-phosphate + ADP in the cytosol. Xylulokinase (EC 2.7.1.17), encoded by Avin_27320.
- NAD+ + D-Arabitol <=> H+ + D-Xylulose + NADH in the cytosol. D-arabitol dehydrogenase (EC 1.1.1.11), no gene assigned.
- L-Rhamnose <=> L-Rhamnulose in the cytosol. L-rhamnose isomerase (EC 5.3.1.14), no gene assigned.
- ATP + L-Rhamnulose => H+ + ADP + L-Rhamnulose 1-phosphate in the cytosol. Rhamnulokinase (EC 2.7.1.5), no gene assigned.
- H+ + O2 + NADH + Phenol => NAD+ + H2O + Catechol in the cytosol. phenol 2-monooxygenase, encoded by Avin_08700.
- H2O + Raffinose => D-Fructose + Melibiose in the periplasm. Raffinose hydrolase (EC 3.2.1.26), encoded by Avin_52230.
- beta-D-mannuronate <=> Alginate in the periplasm. Alginate synthesis, encoded by Avin_33710 or Avin_49400 or Avin_51130 or Avin_51170 or Avin_51180 or Avin_51190 or Avin_51200 or Avin_51230.
- D-Mannonate => 2-Dehydro-3-deoxy-D-gluconate + H2O in the cytosol. D-mannonate hydrolyase (EC 4.2.1.8), no gene assigned.
- N-Acetylneuraminate => Pyruvate + N-Acetyl-D-mannosamine in the cytosol. N-Acetylneuraminate lyase (EC 4.1.3.3), no gene assigned.
- ATP + N-Acetyl-D-mannosamine => H+ + ADP + N-Acetyl-D-mannosamine 6-phosphate in the cytosol. N-acetyl-D-mannosamine kinase (EC 2.7.1.60), no gene assigned.
- NAD+ + D-Sorbitol => H+ + NADH + D-Fructose in the cytosol. D sorbitol dehydrogenase  D fructose producing (EC 1.1.1.14, 1.1.1.15), no gene assigned.
- FAD + D-Sorbitol <=> FADH2 + L Sorbose in the cytosol. D sorbitol dehydrogenase (EC 1.1.99.21), no gene assigned.
- ITP + AMP <=> ADP + IDP in the cytosol. Adentylate kinase (ITP), encoded by Avin_39280.
- ATP + IDP <=> ADP + ITP in the cytosol. Nucleoside diphosphate kinase  ATPIDP (EC 2.7.4.6), encoded by Avin_40210.
- H2O + ITP => H+ + IMP + Diphosphate in the cytosol. Nucleoside triphosphate pyrophosphorylase (itp) (EC 3.6.1.-, 3.6.1.8, 3.6.1.9), encoded by Avin_03010.
- H2O + ITP => H+ + Phosphate + IDP in the cytosol. Nucleoside-triphosphatase (ITP) (EC 3.6.1, 3.6.1.5), encoded by Avin_07460.
- L-Homoserine + ATP => H+ + ADP + O-Phospho-L-homoserine in the cytosol. Homoserine kinase (EC 2.7.1.39), encoded by Avin_00650.
- L-Homoserine + NADP+ <=> H+ + L-Aspartate 4-semialdehyde + NADPH in the cytosol. Homoserine dehydrogenase (NADPH) (EC 1.1.1.3), encoded by Avin_34450 or Avin_39490.
- H+ + L-Aspartate 4-semialdehyde + NADH <=> NAD+ + L-Homoserine in the cytosol. Homoserine dehydrogenase  NADH   irreversible (EC 1.1.1.3), encoded by Avin_39300.
- H+ + 3-Oxooctadecanoyl-CoA + NADH <=> (S)-3-Hydroxyoctadecanoyl-CoA + NAD+ in the cytosol. 3-hydroxyacyl-CoA dehydrogenase (3-oxooctadecanoyl-CoA), peroxisomal (EC 1.1.1.35), encoded by Avin_14440 or Avin_16390.
- (S)-3-Hydroxyoctadecanoyl-CoA + NAD+ => H+ + 3-Oxooctadecanoyl-CoA + NADH in the cytosol. 3-hydroxyacyl-CoA dehydrogenase (3-oxooctadecanoyl-CoA) (EC 1.1.1.35), encoded by Avin_14440 or Avin_16390.